MRPL2 (Homo sapiens): relations recorded in Comparative Toxicogenomics Database
Gene-to-gene relations here were derived automatically, often by joining two papers through a shared chemical. They need not mean that one gene acts on the other.

MRPL2 has its state changed by AQP7 [PMID 11972053, 32406909]; AQP9 [PMID 11972053, 19341753, 32406909]; AS3MT [PMID 28537708, 32406909]; CTSL [PMID 23968587, 32406909]; GSTO1 [PMID 16930657, 32406909]; PNP [PMID 12928150, 19248796, 32406909]; SLCO1B1 [PMID 16479312, 32406909].
MRPL2 is affected by CGP 52608 [PMID 28238834]; Selenium [PMID 19244175]; Vitamin E [PMID 19244175]; acrylamide [PMID 32763439]; aristolochic acid A [PMID 33212167]; arsenite(3-) [PMID 32406909]; atrazine [PMID 22378314]; benzo[a]pyrene [PMID 20106945]; gold molecular entity [PMID 34973136]; ivermectin [PMID 32959892]; methylmercury chloride [PMID 28001369]; ribonucleotide; temozolomide [PMID 31758290]; tert-butyl hydroperoxide [PMID 15336504]; valproic acid [PMID 23179753].
MRPL2 is in a complex with G3BP1; RORA.